3-{[(1S,2R,4aR,6R,8aS)-2-(but-2-en-2-yl)-3,4a,6-trimethyl-1,2,4a,5,6,7,8,8a-octahydronaphthalen-1-yl](hydroxy)methylidene}-5-(2-methylpropyl)-2,3-dihydro-1H-pyrrol-2-one (cpd39393) in ModelSEED biochemistry

formula C26H39NO2, charge 0; SMILES C/C=C(\C)[C@@H]1C(C)=C[C@]2(C)C[C@H](C)CC[C@H]2[C@@H]1/C(O)=C1\C=C(CC(C)C)NC1=O; InChIKey ZUIALKIVKWXIHE-UDMWZNATSA-N

ChEBI 169935

Formed in:
- (5S)-3-[(1S,2R,4aR,6R,8aS)-2-(but-2-en-2-yl)-3,4a,6-trimethyl-1,2,4a,5,6,7,8,8a-octahydronaphthalene-1-carbonyl]-5-(2-methylpropyl)-2,5-dihydro-1H-pyrrol-2-one <=> 3-{[(1S,2R,4aR,6R,8aS)-2-(but-2-en-2-yl)-3,4a,6-trimethyl-1,2,4a,5,6,7,8,8a-octahydronaphthalen-1-yl](hydroxy)methylidene}-5-(2-methylpropyl)-2,3-dihydro-1H-pyrrol-2-one (rxn56283)
Consumed in:
- O2 + 3-{[(1S,2R,4aR,6R,8aS)-2-(but-2-en-2-yl)-3,4a,6-trimethyl-1,2,4a,5,6,7,8,8a-octahydronaphthalen-1-yl](hydroxy)methylidene}-5-(2-methylpropyl)-2,3-dihydro-1H-pyrrol-2-one => H2O2 + myceliothermophin E (rxn56284)